Caption: Working model for the differential regulation of the SNAT2 gene in HepG2 cells during activation of the AAR or UPR pathways. A, SNAT2-driven transcription is induced by either AAR or UPR from a plasmid-based luciferase reporter that contains the SNAT2 promoter and C/EBP-ATF site. In contrast, SNAT2 transcription from the endogenous gene is induced only by the AAR, but not by the UPR pathway. B, AAR pathway triggers assembly of the ATF4 enhanceosome, increased H3 acetylation, and preinitiation complex (PIC) formation, events that lead to enhanced SNAT2 transcription activity. Conversely, despite the assembly of the ATF4 enhanceosome, the UPR represses SNAT2 transcription.
Paper: Despite Increased ATF4 Binding at the C/EBP-ATF Composite Site following  Activation of the Unfolded Protein Response, System A Transporter 2 (SNAT2)  Transcription Activity Is Repressed in HepG2  Cells. Altin Gjymishka, et al. J Biol Chem. 2008 Oct 10;283(41):27736-27747. PMC2562058, FIGURE 11
Pathway figure: Working model for the differential regulation of the SNAT2 gene  in HepG2 cells during activation of the AAR or UPR pathways
